S 145
organism not stated, Comparative Toxicogenomics Database, MeSH C056566

Interactions in context:
- S 145 binds to and results in decreased activity of TBXA2R protein (PMID 7740511)
